OAF3, Oaf3p (Saccharomyces cerevisiae S288c)

Lipid-related gene in the LIPID MAPS Proteome Database (LMP007185). Gene ID 853938. UniProt P36023.

Synonyms: -
Alternate names: Oaf3p
Function: Transcriptional inhibitor with a significantly increased number of target genes in response to oleate. {ECO:0000269 PubMed:17551510, ECO:0000269 PubMed:18621837}.
Similarity: Belongs to the OAF3 family. {ECO:0000305}.
Similarity: Contains 1 Zn(2)-C6 fungal-type DNA-binding domain. {ECO:0000255 PROSITE-ProRule:PRU00227}.
Subcellular Location: Cytoplasm. Nucleus. Mitochondrion.
GO function: DNA binding (IEA); RNA polymerase II core promoter proximal region sequence-specific DNA binding transcription factor activity (ISA); zinc ion binding (IEA)
GO process: cellular response to oleic acid (IPI); negative regulation of transcription from RNA polymerase II promoter (IMP); transcription from RNA polymerase II promoter (ISA)
GO component: mitochondrion (IEA); nucleus (IEA)
Domains: Zn(2)-C6 fungal-type DNA-binding domain